Metabolic pathway network signature of analyzed hormones and metabolites in the leaf tissues of Fusarium wilt-susceptible and -resistant plants of differential watermelon varieties on the 16th day after Fusarium oxysporum F
Hormonal and metabolites responses in Fusarium wilt-susceptible and -resistant watermelon plants during plant-pathogen interactions. Deepak M. Kasote, et al. BMC Plant Biol. 2020;20:481. PMC7579875, F4

The metabolic pathway network signature of analyzed hormones and metabolites in the leaf tissues of Fusarium wilt-susceptible and -resistant plants of differential watermelon varieties on the 16th day after Fusarium oxysporum F. sp. niveum (FON 0) infection. Hormones, melatonin, amino acids, and phenolic acids are shown faint organ, mustard, grey, and pineapple colored text boxes. The red and green color arrows indicate changes in metabolites in susceptible and resistant watermelon varieties, respectively. Up arrowheads denote increased levels, whereas down arrowheads show decreased levels. Crossed oval shapes indicate no change or below detectable range. Abbreviations: R5P, ribose 5-phosphate; IPP, isopentenyl pyrophosphate; DMAPP, dimethylallyl pyrophosphate; FPP, farnesyl pyrophosphate; GGPP, geranylgeranyl pyrophosphate [–]
